Subunit: CEP170
Organism: Homo sapiens

Complexes listed under this subunit:
CEP170 x5 [PDB, hu.MAP2; PDB:4jon]